Creatinine
Mus musculus, Comparative Toxicogenomics Database, MeSH D003404

Interactions in context:
- BMAL1 gene mutant form results in increased abundance of Creatinine (PMID 27056296)
- IDH2 protein mutant form results in increased abundance of Creatinine (PMID 27469509)
- Triazines inhibits the reaction [IDH2 protein mutant form results in increased abundance of Creatinine] (PMID 27469509)
- Glucagon analog inhibits the reaction [LEPR gene mutant form results in increased abundance of Creatinine] (PMID 29988851)
- LEPR affects the abundance of Creatinine (PMID 20567778)
- LEPR gene mutant form results in increased abundance of Creatinine (PMID 29988851, 36066211)
- swietenine inhibits the reaction [LEPR gene mutant form results in increased abundance of Creatinine] (PMID 36066211)
- [NFE2L2 protein affects the susceptibility to ochratoxin A] which results in increased abundance of Creatinine (PMID 28710020)

Effects on cell and tissue processes:
- [[Vehicle Emissions results in increased abundance of Particulate Matter] which affects amino acid metabolic process] which results in increased abundance of Creatinine, in Myocytes, Cardiac, Cell Line (PMID 36246901)
- [2,2',4,4'-tetrabromodiphenyl ether affects creatinine metabolic process] which results in increased abundance of Creatinine, in Urine (PMID 37357614)
- 2,2',4,4'-tetrabromodiphenyl ether promotes the reaction [[Cadmium affects creatinine metabolic process] which results in increased abundance of Creatinine], in Urine (PMID 37357614)
- 2-(4-(2-carboxyethyl)phenethylamino)-5'-N-ethylcarboxamidoadenosine inhibits the reaction [[[Phosphorus, Dietary co-treated with Cisplatin] affects creatinine metabolic process] which results in increased abundance of Creatinine], in Serum (PMID 39332792)
- [2-((6-chloro-1,1,2,2,3,3,4,4,5,5,6,6-dodecafluorohexyl)oxy)-1,1,2,2-tetrafluoroethanesulfonic acid affects creatinine metabolic process] which results in increased abundance of Creatinine, in Serum (PMID 39447956)
- [2,6-dichloro-(1,4)benzoquinone affects creatinine metabolic process] which results in decreased abundance of Creatinine, in Serum (PMID 36787874)
- 3-(4-chlorophenylselanyl)-1-methyl-1H-indole inhibits the reaction [[Lipopolysaccharides affects creatinine metabolic process] which results in increased abundance of Creatinine] (PMID 33038329)
- 3-(4-dimethylamino-naphthalen-1-ylmethylene)-1,3-dihydro-indol-2-one promotes the reaction [[Cisplatin affects creatinine metabolic process] which results in increased abundance of Creatinine], in Serum (PMID 34658261)
- 3-((6-(2-methoxyphenyl)pyrimidin-4-yl)amino)phenyl)methane sulfonamide inhibits the reaction [[Streptozocin affects creatinine metabolic process] which results in increased abundance of Creatinine], in Serum (PMID 33631230)
- 4-phenylbutyric acid inhibits the reaction [[Mercuric Chloride results in decreased creatinine metabolic process] which results in increased abundance of Creatinine], in Serum (PMID 32879258)
- 6-chloro-2,3,4,9-tetrahydro-1H-carbazole-1-carboxamide inhibits the reaction [catalpol inhibits the reaction [[Lipopolysaccharides affects creatinine metabolic process] which results in increased abundance of Creatinine]], in Serum (PMID 37436358)
- 6-methylflavone inhibits the reaction [[Cisplatin affects creatinine metabolic process] which results in increased abundance of Creatinine], in Serum (PMID 37057715)
- [Acetaminophen results in decreased creatinine metabolic process] which results in increased abundance of Creatinine, in Serum (PMID 30099449, 35243748)
- [Adenine affects creatinine metabolic process] which results in increased abundance of Creatinine, in Serum (PMID 36849798)
- Allopurinol inhibits the reaction [[[Biological Products co-treated with potassium oxonate] results in decreased creatinine metabolic process] which results in increased abundance of Creatinine], in Serum (PMID 34044073)
- ambrisentan inhibits the reaction [[Cisplatin affects creatinine metabolic process] which results in increased abundance of Creatinine], in Serum (PMID 39892498)
- Apigenin inhibits the reaction [[Methotrexate affects creatinine metabolic process] which results in increased abundance of Creatinine], in Serum (PMID 33845614)
- [A protein affects creatinine metabolic process] which results in increased abundance of Creatinine, in Serum (PMID 37769864)
- [aristolochic acid I affects creatinine metabolic process] which results in increased abundance of Creatinine, in Serum (PMID 39098565)
- [aristolochic acid I results in decreased creatinine metabolic process] which results in increased abundance of Creatinine, in Serum (PMID 26204831)
- [aristolochic acid I results in decreased creatinine metabolic process] which results in increased abundance of Creatinine, in Blood (PMID 31009690)
- [aristolochic acid I results in increased creatinine metabolic process] which results in increased abundance of Creatinine, in Serum (PMID 39547317)
- ATG7 gene mutant form inhibits the reaction [trichostatin A inhibits the reaction [[Cisplatin results in decreased creatinine metabolic process] which results in increased abundance of Creatinine]], in Serum (PMID 29476062)
- ATG7 gene mutant form promotes the reaction [[Cisplatin results in decreased creatinine metabolic process] which results in increased abundance of Creatinine], in Serum (PMID 29476062)
- baicalein inhibits the reaction [[[Biological Products co-treated with potassium oxonate] results in decreased creatinine metabolic process] which results in increased abundance of Creatinine], in Serum (PMID 34044073)
- baicalin inhibits the reaction [[aristolochic acid I results in decreased creatinine metabolic process] which results in increased abundance of Creatinine], in Serum (PMID 26204831)
- baicalin inhibits the reaction [[[Biological Products co-treated with potassium oxonate] results in decreased creatinine metabolic process] which results in increased abundance of Creatinine], in Serum (PMID 34044073)
- biochanin A inhibits the reaction [[Cisplatin affects creatinine metabolic process] which results in increased abundance of Creatinine], in Serum (PMID 37057715)
- [[Biological Products co-treated with potassium oxonate] results in decreased creatinine metabolic process] which results in increased abundance of Creatinine, in Serum (PMID 34044073)
- [bisphenol F affects creatinine metabolic process] which results in increased abundance of Creatinine, in Liver (PMID 38685157)
- [Cadmium affects creatinine metabolic process] which results in increased abundance of Creatinine, in Plasma (PMID 37270049)
- [Cadmium affects creatinine metabolic process] which results in increased abundance of Creatinine, in Urine (PMID 37357614)
- [Cadmium affects creatinine metabolic process] which results in increased abundance of Creatinine, in Serum (PMID 28286268)
- [[Cadmium Chloride results in increased abundance of Cadmium] which affects creatinine metabolic process] which results in increased abundance of Creatinine, in Serum (PMID 26912277)
- [[Cadmium co-treated with Arsenic co-treated with Mercury co-treated with Diclofenac co-treated with flumequine] affects creatinine metabolic process] which results in increased abundance of Creatinine, in Plasma (PMID 38945390)
- [[Cadmium co-treated with imidacloprid] affects creatinine metabolic process] which results in increased abundance of Creatinine, in Serum (PMID 39842396)
- Cadmium promotes the reaction [[2,2',4,4'-tetrabromodiphenyl ether affects creatinine metabolic process] which results in increased abundance of Creatinine], in Urine (PMID 37357614)
- [Cantharidin affects creatinine metabolic process] which results in increased abundance of Creatinine, in Serum (PMID 36907384)
- Captopril inhibits the reaction [[LEPR protein affects creatinine metabolic process] which results in increased abundance of Creatinine], in Serum (PMID 28130181)
- Carbidopa inhibits the reaction [[Cisplatin affects creatinine metabolic process] which results in increased abundance of Creatinine], in Serum (PMID 34560070)
- [Carbon Tetrachloride affects creatinine metabolic process] which results in increased abundance of Creatinine, in Serum (PMID 34029542)
- catalpol inhibits the reaction [[Lipopolysaccharides affects creatinine metabolic process] which results in increased abundance of Creatinine], in Serum (PMID 37436358)
- Chloroquine inhibits the reaction [trichostatin A inhibits the reaction [[Cisplatin results in decreased creatinine metabolic process] which results in increased abundance of Creatinine]], in Serum (PMID 29476062)
- Chloroquine promotes the reaction [[Cisplatin results in decreased creatinine metabolic process] which results in increased abundance of Creatinine], in Serum (PMID 29476062)
- [Chlorpyrifos results in decreased creatinine metabolic process] which results in increased abundance of Creatinine, in Serum (PMID 32715474)
- chrysin inhibits the reaction [[Cisplatin affects creatinine metabolic process] which results in increased abundance of Creatinine], in Serum (PMID 37057715)
- Cilastatin inhibits the reaction [[Vancomycin results in decreased creatinine metabolic process] which results in increased abundance of Creatinine], in Serum (PMID 28549670)
- [Cisplatin affects creatinine metabolic process] which results in decreased abundance of Creatinine, in Urine (PMID 34533242)
- [Cisplatin affects creatinine metabolic process] which results in increased abundance of Creatinine, in Serum (PMID 32787450, 34423507, 34476871)
- [Cisplatin results in decreased creatinine metabolic process] which results in increased abundance of Creatinine, in Serum (PMID 28119452, 29476062, 35367536)
- Curcumin analog inhibits the reaction [[Streptozocin results in decreased creatinine metabolic process] which results in increased abundance of Creatinine], in Blood (PMID 28700904)
- Curcumin inhibits the reaction [[sodium arsenite results in decreased creatinine metabolic process] which results in increased abundance of Creatinine], in Serum (PMID 34272803)
- Decitabine inhibits the reaction [[Folic Acid affects creatinine metabolic process] which results in increased abundance of Creatinine], in Serum (PMID 39617304)
- Dexamethasone inhibits the reaction [[[IL10 protein co-treated with Lipopolysaccharides] affects creatinine metabolic process] which results in increased abundance of Creatinine], in Serum (PMID 37177863)
- Dexamethasone inhibits the reaction [[Lipopolysaccharides affects creatinine metabolic process] which results in increased abundance of Creatinine], in Serum (PMID 37177863)
- [Dibutyl Phthalate affects creatinine metabolic process] which results in increased abundance of Creatinine, in Serum (PMID 33729022)
- Dichloroacetic Acid inhibits the reaction [[Streptozocin affects creatinine metabolic process] which results in increased abundance of Creatinine], in Plasma (PMID 39922521)
- [Diclofenac affects creatinine metabolic process] which results in increased abundance of Creatinine, in Serum (PMID 31332906)
- [Dietary Fats affects creatinine metabolic process] which results in increased abundance of Creatinine, in Serum (PMID 39265716)
- [Dietary Fats affects creatinine metabolic process] which results in increased abundance of Creatinine, in Urine (PMID 31454063)
- [[Dietary Fats co-treated with Streptozocin] affects creatinine metabolic process] which results in increased abundance of Creatinine, in Serum (PMID 38483099)
- [[Dietary Fats co-treated with Streptozocin] results in decreased creatinine metabolic process] which results in increased abundance of Creatinine, in Plasma (PMID 29988851)
- [Dietary Fats results in decreased creatinine metabolic process] which results in increased abundance of Creatinine, in Plasma (PMID 29988851)
- [Diethylhexyl Phthalate affects creatinine metabolic process] which results in increased abundance of Creatinine, in Serum (PMID 32500380)
- Dimethyl Fumarate inhibits the reaction [[sodium aescinate affects creatinine metabolic process] which results in increased abundance of Creatinine], in Serum (PMID 38364601)
- [Diquat affects creatinine metabolic process] which results in increased abundance of Creatinine, in Kidney (PMID 36851058)
- [Doxorubicin affects creatinine metabolic process] which results in increased abundance of Creatinine, in Serum (PMID 39922518)
- EGFR protein affects the reaction [[Folic Acid affects creatinine metabolic process] which results in increased abundance of Creatinine], in Serum (PMID 23255615)
- epacadostat inhibits the reaction [[aristolochic acid I results in increased creatinine metabolic process] which results in increased abundance of Creatinine], in Serum (PMID 39547317)
- erastin inhibits the reaction [Quercetin inhibits the reaction [[ochratoxin A affects creatinine metabolic process] which results in increased abundance of Creatinine]], in Serum (PMID 39053875)
- [Estrogens deficiency results in decreased creatinine metabolic process] which results in increased abundance of Creatinine, in Plasma (PMID 30453296)
- [[FAS protein mutant form co-treated with ophiopogonin D] affects creatinine metabolic process] which results in decreased abundance of Creatinine, in Serum (PMID 36999444)
- ferrostatin-1 inhibits the reaction [[sodium aescinate affects creatinine metabolic process] which results in increased abundance of Creatinine], in Serum (PMID 38364601)
- [Folic Acid affects creatinine metabolic process] which results in decreased abundance of Creatinine, in Urine (PMID 33404076)
- [Folic Acid affects creatinine metabolic process] which results in increased abundance of Creatinine, in Serum (PMID 23255615, 33404076, 35191561)
- [[Folic Acid co-treated with Sodium Bicarbonate] affects creatinine metabolic process] which results in increased abundance of Creatinine, in Serum (PMID 25559736)
- ganoderic acid A inhibits the reaction [[Carbon Tetrachloride affects creatinine metabolic process] which results in increased abundance of Creatinine], in Serum (PMID 34029542)
- Gefitinib promotes the reaction [[Folic Acid affects creatinine metabolic process] which results in increased abundance of Creatinine], in Serum (PMID 23255615)
- ginsenoside Rg3 inhibits the reaction [[Cisplatin affects creatinine metabolic process] which results in increased abundance of Creatinine], in Serum (PMID 34423507)
- Glucagon analog inhibits the reaction [[[Dietary Fats co-treated with Streptozocin] results in decreased creatinine metabolic process] which results in increased abundance of Creatinine], in Plasma (PMID 29988851)
- Glucagon analog inhibits the reaction [[Dietary Fats results in decreased creatinine metabolic process] which results in increased abundance of Creatinine], in Plasma (PMID 29988851)
- [glyoxylic acid affects creatinine metabolic process] which results in increased abundance of Creatinine, in Serum (PMID 34333021)
- [HNK-102 affects creatinine metabolic process] which results in decreased abundance of Creatinine, in Serum (PMID 28078916)
- [[Hypoxanthine co-treated with potassium oxonate] affects creatinine metabolic process] which results in increased abundance of Creatinine, in Serum (PMID 39222901)
- [[IL10 protein co-treated with Lipopolysaccharides] affects creatinine metabolic process] which results in increased abundance of Creatinine, in Serum (PMID 37177863)
- [imidacloprid affects creatinine metabolic process] which results in increased abundance of Creatinine, in Serum (PMID 39842396)
- [[lard co-treated with Cholesterol, Dietary co-treated with Dietary Sucrose co-treated with Fructose co-treated with Glucose] affects creatinine metabolic process] which results in increased abundance of Creatinine, in Serum (PMID 37567420)
- [LEP protein affects creatinine metabolic process] which affects the abundance of Creatinine, in Serum (PMID 39265716)
- [LEPR protein affects creatinine metabolic process] which affects the abundance of Creatinine, in Serum (PMID 39265716)
- [LEPR protein affects creatinine metabolic process] which results in increased abundance of Creatinine, in Serum (PMID 28130181)
- [Lipopolysaccharides affects creatinine metabolic process] which results in increased abundance of Creatinine (PMID 33038329)
- [Lipopolysaccharides affects creatinine metabolic process] which results in increased abundance of Creatinine, in Serum (PMID 37177863, 37436358)
- [Lipopolysaccharides affects creatinine metabolic process] which results in increased abundance of Creatinine, in Kidney (PMID 36807594)
- [Lithium Carbonate results in decreased creatinine metabolic process] which results in increased abundance of Creatinine, in Serum (PMID 34984798)
- Luteolin inhibits the reaction [[Cisplatin affects creatinine metabolic process] which results in increased abundance of Creatinine], in Serum (PMID 37057715)
- Melatonin inhibits the reaction [[Cisplatin results in decreased creatinine metabolic process] which results in increased abundance of Creatinine], in Serum (PMID 35367536)
- [Mercuric Chloride results in decreased creatinine metabolic process] which results in increased abundance of Creatinine, in Serum (PMID 32879258)
- Metformin inhibits the reaction [[Streptozocin affects creatinine metabolic process] which results in increased abundance of Creatinine], in Serum (PMID 34649470)
- [Methamphetamine affects creatinine metabolic process] which results in increased abundance of Creatinine, in Serum (PMID 37567421)
- [Methotrexate affects creatinine metabolic process] which results in increased abundance of Creatinine, in Serum (PMID 33845614)
- [[Microplastics results in increased abundance of Polystyrenes analog] which affects creatinine metabolic process] which results in increased abundance of Creatinine, in Serum (PMID 39053876)
- morroniside inhibits the reaction [[A protein affects creatinine metabolic process] which results in increased abundance of Creatinine], in Serum (PMID 37769864)
- MRI-1867 inhibits the reaction [[Dietary Fats affects creatinine metabolic process] which results in increased abundance of Creatinine], in Urine (PMID 31454063)
- N-(benzyloxycarbonyl)-phenylalanyl-tyrosinal inhibits the reaction [[Trichloroethylene results in decreased creatinine metabolic process] which results in increased abundance of Creatinine], in Serum (PMID 33132242)
- NFE2L2 gene mutant form inhibits the reaction [tanshinone inhibits the reaction [[Acetaminophen results in decreased creatinine metabolic process] which results in increased abundance of Creatinine]], in Serum (PMID 35243748)
- NFE2L2 gene mutant form promotes the reaction [[Acetaminophen results in decreased creatinine metabolic process] which results in increased abundance of Creatinine], in Serum (PMID 35243748)
- Nicorandil inhibits the reaction [[Folic Acid affects creatinine metabolic process] which results in decreased abundance of Creatinine], in Urine (PMID 33404076)
- Nicorandil inhibits the reaction [[Folic Acid affects creatinine metabolic process] which results in increased abundance of Creatinine], in Serum (PMID 33404076)
- [ochratoxin A affects creatinine metabolic process] which results in increased abundance of Creatinine, in Serum (PMID 38546835, 39053875)
- Ondansetron promotes the reaction [[Diclofenac affects creatinine metabolic process] which results in increased abundance of Creatinine], in Serum (PMID 31332906)
- Oxamic Acid inhibits the reaction [[Streptozocin affects creatinine metabolic process] which results in increased abundance of Creatinine], in Plasma (PMID 39922521)
- [Paraquat affects creatinine metabolic process] which results in increased abundance of Creatinine, in Serum (PMID 30562684)
- [Paraquat results in decreased creatinine metabolic process] which results in increased abundance of Creatinine, in Serum (PMID 33838153)
- pectolinarigenin inhibits the reaction [[Cisplatin affects creatinine metabolic process] which results in increased abundance of Creatinine], in Serum (PMID 37057715)
- pevonedistat inhibits the reaction [[Cisplatin affects creatinine metabolic process] which results in increased abundance of Creatinine], in Serum (PMID 34476871)
- phillyrin inhibits the reaction [[Streptozocin affects creatinine metabolic process] which results in increased abundance of Creatinine], in Serum (PMID 34649470)
- [Phosphorus, Dietary co-treated with 1-(4-(6-bromobenzo(1,3)dioxol-5-yl)-3a,4,5,9b-tetrahydro-3H-cyclopenta(c)quinolin-8-yl)ethanone] inhibits the reaction [[Cisplatin affects creatinine metabolic process] which results in increased abundance of Creatinine], in Serum (PMID 38795875)
- [[Phosphorus, Dietary co-treated with Cisplatin] affects creatinine metabolic process] which results in increased abundance of Creatinine, in Serum (PMID 39332792)
- [phytosphingosine affects creatinine metabolic process] which results in increased abundance of Creatinine, in Serum (PMID 37956922)
- [pralidoxime affects creatinine metabolic process] which results in decreased abundance of Creatinine, in Serum (PMID 28078916)
- protocatechuic acid inhibits the reaction [[Lipopolysaccharides affects creatinine metabolic process] which results in increased abundance of Creatinine], in Kidney (PMID 36807594)
- pyrrolidine dithiocarbamic acid inhibits the reaction [[[Folic Acid co-treated with Sodium Bicarbonate] affects creatinine metabolic process] which results in increased abundance of Creatinine], in Serum (PMID 25559736)
- Quercetin inhibits the reaction [[ochratoxin A affects creatinine metabolic process] which results in increased abundance of Creatinine], in Serum (PMID 39053875)
- resolvin D1 analog inhibits the reaction [[Paraquat affects creatinine metabolic process] which results in increased abundance of Creatinine], in Serum (PMID 30562684)
- Resveratrol inhibits the reaction [[Cadmium affects creatinine metabolic process] which results in increased abundance of Creatinine], in Serum (PMID 28286268)
- Resveratrol inhibits the reaction [[glyoxylic acid affects creatinine metabolic process] which results in increased abundance of Creatinine], in Serum (PMID 34333021)
- rhyncophylline inhibits the reaction [[Paraquat results in decreased creatinine metabolic process] which results in increased abundance of Creatinine], in Serum (PMID 33838153)
- rosamultin inhibits the reaction [[Cisplatin affects creatinine metabolic process] which results in decreased abundance of Creatinine], in Urine (PMID 34533242)
- rosamultin inhibits the reaction [[Cisplatin affects creatinine metabolic process] which results in increased abundance of Creatinine], in Serum (PMID 34533242)
- Rotenone inhibits the reaction [[Acetaminophen results in decreased creatinine metabolic process] which results in increased abundance of Creatinine], in Serum (PMID 30099449)
- Rutin inhibits the reaction [[Cisplatin affects creatinine metabolic process] which results in increased abundance of Creatinine], in Serum (PMID 32787450)
- salinomycin inhibits the reaction [[[Hypoxanthine co-treated with potassium oxonate] affects creatinine metabolic process] which results in increased abundance of Creatinine], in Serum (PMID 39222901)
- [sarpogrelate co-treated with Carbidopa] inhibits the reaction [[Cisplatin affects creatinine metabolic process] which results in increased abundance of Creatinine], in Serum (PMID 34560070)
- sarpogrelate inhibits the reaction [[Cisplatin affects creatinine metabolic process] which results in increased abundance of Creatinine], in Serum (PMID 34560070)
- SLC27A1 gene mutant form inhibits the reaction [[Zoledronic Acid results in decreased creatinine metabolic process] which results in decreased abundance of Creatinine], in Urine (PMID 28871336)
- [sodium aescinate affects creatinine metabolic process] which results in increased abundance of Creatinine, in Serum (PMID 38364601)
- [sodium arsenite results in decreased creatinine metabolic process] which results in increased abundance of Creatinine, in Serum (PMID 34272803)
- [[sodium arsenite results in increased abundance of Arsenic] which affects creatinine metabolic process] which results in increased abundance of Creatinine, in Serum (PMID 37879473)
- [[sodium arsenite results in increased abundance of Arsenic] which affects creatinine metabolic process] which results in increased abundance of Creatinine, in Urine (PMID 37879473)
- Sodium Benzoate inhibits the reaction [[Adenine affects creatinine metabolic process] which results in increased abundance of Creatinine], in Serum (PMID 36849798)
- Sodium Selenite inhibits the reaction [[[Cadmium co-treated with Arsenic co-treated with Mercury co-treated with Diclofenac co-treated with flumequine] affects creatinine metabolic process] which results in increased abundance of Creatinine], in Plasma (PMID 38945390)
- Sodium Selenite inhibits the reaction [[sodium aescinate affects creatinine metabolic process] which results in increased abundance of Creatinine], in Serum (PMID 38364601)
- [Streptozocin affects creatinine metabolic process] which results in increased abundance of Creatinine, in Serum (PMID 33631230, 34212273, 34649470)
- [Streptozocin affects creatinine metabolic process] which results in increased abundance of Creatinine, in Plasma (PMID 39922521)
- [[Streptozocin co-treated with Dietary Fats] affects creatinine metabolic process] which results in increased abundance of Creatinine, in Serum (PMID 39265716)
- [Streptozocin results in decreased creatinine metabolic process] which results in increased abundance of Creatinine, in Blood (PMID 28700904)
- [T-2 Toxin affects creatinine metabolic process] which results in increased abundance of Creatinine, in Serum (PMID 33508416)
- tanshinone inhibits the reaction [[Acetaminophen results in decreased creatinine metabolic process] which results in increased abundance of Creatinine], in Serum (PMID 35243748)
- [TLR4 protein co-treated with TNFRSF1A protein] affects the reaction [[[IL10 protein co-treated with Lipopolysaccharides] affects creatinine metabolic process] which results in increased abundance of Creatinine], in Serum (PMID 37177863)
- [TLR4 protein co-treated with TNFRSF1A protein] affects the reaction [[Lipopolysaccharides affects creatinine metabolic process] which results in increased abundance of Creatinine], in Serum (PMID 37177863)
- [Trichloroethylene results in decreased creatinine metabolic process] which results in increased abundance of Creatinine, in Serum (PMID 33132242)
- trichostatin A inhibits the reaction [[Cisplatin results in decreased creatinine metabolic process] which results in increased abundance of Creatinine], in Serum (PMID 29476062)
- trichostatin A inhibits the reaction [[Folic Acid affects creatinine metabolic process] which results in increased abundance of Creatinine], in Serum (PMID 39617304)
- Trimetazidine inhibits the reaction [[Folic Acid affects creatinine metabolic process] which results in increased abundance of Creatinine], in Serum (PMID 35191561)
- Valsartan inhibits the reaction [[Streptozocin affects creatinine metabolic process] which results in increased abundance of Creatinine], in Serum (PMID 33631230)
- [Vancomycin results in decreased creatinine metabolic process] which results in increased abundance of Creatinine, in Serum (PMID 28549670)
- wedelolactone inhibits the reaction [[Cisplatin affects creatinine metabolic process] which results in increased abundance of Creatinine], in Serum (PMID 37057715)
- [Zinc Oxide results in decreased creatinine metabolic process] which results in increased abundance of Creatinine, in Serum (PMID 33236829)
- [Zoledronic Acid results in decreased creatinine metabolic process] which results in decreased abundance of Creatinine, in Urine (PMID 28871336)
- Creatinine promotes the reaction [INS protein results in increased establishment of protein localization to plasma membrane], in 3T3-L1 Cells (PMID 30591588)
- Creatinine promotes the reaction [[INS protein results in increased establishment of protein localization to plasma membrane] which affects the localization of SLC2A4 protein], in 3T3-L1 Cells (PMID 30591588)
- N-(benzyloxycarbonyl)-phenylalanyl-tyrosinal inhibits the reaction [[Trichloroethylene results in decreased glomerular filtration] which results in increased abundance of Creatinine], in Serum (PMID 32763311)
- [Trichloroethylene results in decreased glomerular filtration] which results in increased abundance of Creatinine, in Serum (PMID 32763311)
- [aristolochic acid I affects regulation of primary metabolic process] which results in increased abundance of Creatinine, in Testis (PMID 31009690)
